corexit 9500
Oncorhynchus mykiss, Comparative Toxicogenomics Database, MeSH C470995

Interactions in context:
- corexit 9500 inhibits the reaction [Benzo(a)pyrene results in increased activity of CYP1A protein] (PMID 28802573)
- [Petroleum co-treated with corexit 9500] results in increased activity of CYP1A1 protein (PMID 16678214)

Effects on cell and tissue processes:
- corexit 9500 results in increased cell death, in Liver, Cell Line (PMID 28802573)
